RYR1
Type: protein
Organism: Homo sapiens
Identifier: P21817
Protein name: Ryanodine receptor 1

Curated causal relations that act on it:
- PRKACA (cAMP-dependent protein kinase catalytic subunit alpha) up-regulates the activity of RYR1 by phosphorylation at Ser2843 (KKKTRKIsQSAQTYD).
  Evidence (PMID 14532276; in vitro): PKA-mediated hyperphosphorylation of a conserved serine, Ser-2843 in skeletal RyR and Ser-2809 in cardiac RyR, results in an aberrant SR function during heart failure. hyperphosphorylated RyRs are leaky and therefore lead to a reduced SR Ca2+ load and impaired contractile function in heart failure
- CAMK2G (Calcium/calmodulin-dependent protein kinase type II subunit gamma) acts, with unknown effect, on RYR1 by phosphorylation at Ser2843 (KKKTRKIsQSAQTYD).
  Evidence (PMID 8380342): Phosphorylation of serine 2843 in ryanodine receptor-calcium release channel of skeletal muscle by cAMP-, cGMP- and CaM-dependent protein kinase.
- PRKG1 (cGMP-dependent protein kinase 1) acts, with unknown effect, on RYR1 by phosphorylation at Ser2843 (KKKTRKIsQSAQTYD).
  Evidence (PMID 8380342; in vitro): Automated Edman sequence analysis of the major phosphopeptide obtained from PK-A and PK-G phosphorylation and one phosphopeptide obtained from PK-CaM phosphorylation yielded the sequence KISQTAQTYDPR (residues 2841–2852) with serine 2843 as phosphorylation site